Type: protein
Organism: Homo sapiens

Targets:
- [this protein] up-regulates JAK1 (indirect). PMID 10918594
- [this protein] up-regulates TYK2 (indirect). PMID 10918594
- [this protein] up-regulates the activity of IFNAR (complex) by binding. PMID 11278538
- [this protein] up-regulates the activity of IFNAR1 by binding. PMID 11278538
- [this protein] up-regulates IFNAR1 by binding. PMID 11278538
- [this protein] up-regulates IFNAR2 by binding. PMID 11278538
- [this protein] up-regulates the activity of IFNAR2 by binding. PMID 11278538
- [this protein] represses the expression of MGMT by transcriptional regulation (indirect). PMID 17564708

Regulator: IFNB1
Identifier: P01574
Protein name: Interferon beta